Candidate Homo sapiens genes, from OCR of the figure and alias matching: EGFR, KRAS, ETS1, CIP2A

Caption: Model of CIP2A involvement in the EGFR-RAS signaling pathways. ETS1 mediates CIP2A overexpression in human cancers with increased EGFR-MEK-ERK pathway activity. A positive feedback loop of CIP2A and MEK/ERK signaling pathways is shown.
Paper: Cancerous inhibitor of protein phosphatase 2A (CIP2A) is an independent prognostic marker in wild-type KRAS metastatic colorectal cancer after colorectal liver metastasectomy. Kuen-Feng Chen, et al. BMC Cancer. 2015;15:301. PMC4404594, F1
Pathway figure: Model of CIP2A involvement in the EGFR-RAS signaling pathways
